Pathway: glycerophospholipid metabolism
Organism: Ralstonia nicotianae (strain ATCC BAA-1114 / GMI1000) (Ralstonia solanacearum)

Class: Membrane lipid metabolism

Member: Glycerol-3-phosphate dehydrogenase [NAD(P)+], gene gpsA (RSc0357), UniProt Q8Y2H9, EC 1.1.1.94
  dihydroxyacetone phosphate + NADH + H(+) => sn-glycerol 3-phosphate + NAD(+) [RHEA:11092]
  dihydroxyacetone phosphate + NADPH + H(+) => sn-glycerol 3-phosphate + NADP(+) [RHEA:11096]
  Location: Cytoplasm
  Evidence for the pathway: by sequence model
